amino acid exporter
KEGG ortholog K03329
Symbol: yahN

Functional classification:
* KEGG Orthology (KO) > Brite Hierarchies > Protein families: signaling and cellular processes > Transporters
* Transporters > Other transporters > Electrochemical potential-driven transporters

Genes in model organisms:
* Escherichia coli K-12 MG1655: yahN

Cross-references:
* COG: COG1280
* TC: 2.A.76.1.3
